alpha-D-ribose 1-phosphate(2-) (Homo sapiens): relations recorded in HumanCyc
Pathway Commons derived these pairs by rule from the database's reactions. Any PMIDs belong to those reactions, and may not test the pair.

alpha-D-ribose 1-phosphate(2-) is produced from nebularine.